GRM8: pathway-derived functional interactions
Reactome functional interaction network. Organism: Homo sapiens.

- GRM8 is acted on by [catalysis] GRK1, GRK2, GRK3, GRK4, GRK5, GRK6, GRK7.
- GRM8 is functionally linked, without direction, to [same complex, shared input] ARRB1, ARRB2, GNAI1, GNAI2, GNAI3, GNAO1, GNAT3, GNB1, GNG10, GNG12, GNG13, GNG2, GNG3, GNG4, GNG5, GNG7, GNG8, GNGT1, GNGT2.
- GRM8 is inhibited by (-) [inhibition] GPSM1, GPSM3.